Glycan: (Glc)3 (GlcNAc)2 (Man)9
KEGG glycan G02697

[Properties]
  Mass: 2370.1
  Composition: (Glc)3 (GlcNAc)2 (Man)9

[Cross-references]
  CCSD
  GlyTouCan: G61456PF
  JCGGDB: JCGG-STR009675
